MNXR162417: reaction in the MetaNetX namespace

Reaction: Pseudouridine 5-phosphate + H2O = alpha-D-ribofuranose 5-phosphate + uracil
Not balanced or not checked.

The same reaction in each source database:
- BiGG PURGL: 2 H+ + Alpha-D-Ribose 5-phosphate + Uracil = H2O H2O + Pseudouridine 5-phosphate
